A compound

Properties
  Formula: C4H6N2O4
  Exact mass: 146.0328
  Mol weight: 146.10

Reactions
  Uracil + Reduced FMN + Oxygen <=> this compound + FMN (R09936, EC 1.14.99.46)
  this compound + H2O <=> (Z)-3-Peroxyaminoacrylate + Carbamate (R09947, EC 3.5.1.110)
  this compound + H2O <=> (Z)-3-Peroxyaminoacrylate + CO2 + Ammonia (R09948, EC 3.5.1.110)
  this compound + NADH + H+ <=> Ureidoacrylate + NAD+ + H2O (R09981)

Pathways
  Pyrimidine metabolism (map00240)
  Metabolic pathways (map01100)

Modules
  Pyrimidine degradation, uracil => 3-hydroxypropanoate (M00939)

Name of this compound: (Z)-3-Ureidoacrylate peracid
KEGG compound C20231
Also called: Ureidoperacrylic acid

Cross-references
  PubChem: 163311974
